CREB phosphorylation

Organism: Homo sapiens
Source: Reactome R-HSA-199920

Nerve growth factor (NGF) activates multiple signalling pathways that mediate the phosphorylation of CREB at the critical regulatory site, serine 133. CREB phosphorylation at serine 133 is a crucial event in neurotrophin signalling, being mediated by ERK/RSK, ERK/MSK1 and p38/MAPKAPK2 pathways. Several kinases, such as MSK1, RSK1/2/3 (MAPKAPK1A/B/C), and MAPKAPK2, are able to directly phosphorylate CREB at S133. MSK1 is also able to activate ATF (Cyclic-AMP-dependent transcription factor). However, the NGF-induced CREB phosphorylation appears to correlate better with activation of MSK1 rather than RSK1/2/3, or MAPKAPK2. In retrograde signalling, activation of CREB occurs within 20 minutes after neurotrophin stimulation of distal axons.

Part of: MAPK targets/ Nuclear events mediated by MAP kinases; Nuclear Events (kinase and transcription factor activation)

Steps (the source gives no order):

Step 1. MSK1 activates CREB
ATP + CREB1 -> ADP + p-S133-CREB1
Compartment: nucleoplasm
Catalyst: p-S212,S360,S376,T581-RPS6KA5, protein serine/threonine kinase activity (EC 2.7.11.-)
MSK1 is required for the mitogen-induced phosphorylation of the transcription factor, cAMP response element-binding protein (CREB).
Where:
  p-S133-CREB1: with O-phospho-L-serine at 133
  p-S212,S360,S376,T581-RPS6KA5: with O-phospho-L-serine at 376, O-phospho-L-threonine at 581, O-phospho-L-serine at 360, O-phospho-L-serine at 212
Evidence (PubMed): 9687510
Follows, from another pathway: ERK1/2 phosphorylates MSK1 (in NCAM signaling for neurite out-growth); p38MAPK phosphorylates MSK1 (in ERK/MAPK targets)
Leads on, in another pathway, to: Dimerization of p-S133-CREB1 (in NGF-stimulated transcription)

Step 2. MAPKAPK2 phosphorylates CREB at Serine 133
ATP + CREB1 -> ADP + p-S133-CREB1
Compartment: nucleoplasm
Catalyst: p-T222,S272-MAPKAPK2, protein serine/threonine kinase activity (EC 2.7.11.-)
p38 MAPK activation leads to CREB Serine 133 phosphorylation through the activation of MAPKAP kinase 2 or the closely related MAPKAP kinase 3.
Where:
  p-T222,S272-MAPKAPK2: with O-phospho-L-threonine at 222, O-phospho-L-serine at 272
Evidence (PubMed): 7551568
Leads on, in another pathway, to: p-S133 CREB and p-S103 SRF bind the EGR1 promoter (in NGF-stimulated transcription)

Step 3. MSK1 activates ATF1
ATP + ATF1 -> ADP + p-S63-ATF1
Compartment: nucleoplasm
Catalyst: p-S212,S360,S376,T581-RPS6KA5, protein serine/threonine kinase activity (EC 2.7.11.-)
Cyclic-AMP-dependent transcription factor 1 (ATF1) can be phosphorylated at Serine 63 by MSK1, thus activating it.
Where:
  p-S63-ATF1: with O-phospho-L-serine at 63
Evidence (PubMed): 12414794
Follows, from another pathway: ERK1/2 phosphorylates MSK1 (in NCAM signaling for neurite out-growth); p38MAPK phosphorylates MSK1 (in ERK/MAPK targets)

Step 4. RSK1/2/3 phosphorylates CREB at Serine 119
ATP + CREB1 -> ADP + p-S133-CREB1
Compartment: nucleoplasm
Catalyst: Phospho-Ribosomal protein S6 kinase, protein serine/threonine kinase activity (EC 2.7.11.-)
CREB is phosphorylated at S133 by RSK1/2/3.
Where:
  Phospho-Ribosomal protein S6 kinase = any of p-4S,T359,T573-RPS6KA1, p-4S,T356,T570-RPS6KA2, p-4S,T231,T365-RPS6KA3
  p-4S,T359,T573-RPS6KA1: with O-phospho-L-serine at 221, O-phospho-L-serine at 363, O-phospho-L-serine at 380, O-phospho-L-serine at 732, O-phospho-L-threonine at 359, O-phospho-L-threonine at 573
  p-4S,T356,T570-RPS6KA2: with O-phospho-L-serine at 218, O-phospho-L-serine at 360, O-phospho-L-serine at 377, O-phospho-L-serine at 730, O-phospho-L-threonine at 356, O-phospho-L-threonine at 570
  p-4S,T231,T365-RPS6KA3: with O-phospho-L-serine at 227, O-phospho-L-serine at 369, O-phospho-L-serine at 386, O-phospho-L-serine at 715, O-phospho-L-threonine at 231, O-phospho-L-threonine at 365
Evidence (PubMed): 9770464
Follows, from another pathway: ERK1/2/5 activate RSK1/2/3 (in ERK/MAPK targets)
Leads on, in another pathway, to: p-S133 CREB and p-S103 SRF bind the EGR1 promoter (in NGF-stimulated transcription)

Genes (7): ATF1, CREB1, MAPKAPK2, RPS6KA1, RPS6KA2, RPS6KA3, RPS6KA5